Regulon: QorR regulon
Species: Clavibacter michiganensis subsp. michiganensis NCPPB 382
Database: RegPrecise 3
Biological process: Energy metabolism
Regulator family: HxlR
Regulator locus tag: CMM_2832
Regulog: QorR - Micrococcineae
Regulator type: Transcription factor
Regulation mode: repressor
Size: 1 genes in 1 operons
Method: comparative genomics reconstruction; positions are relative to the first gene's start codon

Regulated operons:
- qorR. Site: CCCACTTTCTGGTAAGTTGTG at -34 (score 4.6). Genes: qorR (CMM_2832): Redox-sensing transcriptional regulator QorR, HxlR family.
